Pathway: UMP biosynthesis via salvage pathway
Organism: Rhodococcus jostii (strain RHA1)

Class: Pyrimidine metabolism

Sub-pathway: UMP from uracil
Step 1 of 1: Uracil phosphoribosyltransferase, gene upp (RHA1_ro00256), UniProt Q0SK44, EC 2.4.2.9
  UMP + diphosphate = 5-phospho-alpha-D-ribose 1-diphosphate + uracil [RHEA:13017]
  Cofactors: Mg(2+)
  Regulation: Allosterically activated by GTP.
  Evidence for the pathway: by sequence model
